ModelSEED biochemistry: EC 1.4.5

19 reactions.

rxn19385 | D-alanine dehydrogenase | H2O + D-Alanine + ETR-Quinones <=> NH3 + Pyruvate + ETR-Quinols | EC 1.4.5.-; MetaCyc DALADEHYDROG-RXN
rxn19414 | D-alanine dehydrogenase | H2O + D-Alanine + ETR-Quinones <=> NH3 + Pyruvate + ETR-Quinols | EC 1.4.5.-; MetaCyc DALADEHYDROG-RXN; obsolete duplicate of rxn19385
rxn21478 | RXN-11196.c | D-Proline + Ubiquinones <=> H+ + 1-Pyrroline-2-carboxylate + Ubiquinols | EC 1.4.5.-; MetaCyc RXN-11196
rxn36671 | D-alanine dehydrogenase | H2O + D-Alanine + Vitamin K1 <=> NH3 + Pyruvate + Phytonadiol | EC 1.4.5.-; MetaCyc DALADEHYDROG-RXN
rxn36672 | D-alanine dehydrogenase | H2O + D-Alanine + 2-Demethylmenaquinone 8 <=> NH3 + Pyruvate + 2-Demethylmenaquinol 8 | EC 1.4.5.-; MetaCyc DALADEHYDROG-RXN
rxn36673 | D-alanine dehydrogenase | H2O + D-Alanine + Ubiquinone-8 => NH3 + Pyruvate + Ubiquinol-8 | EC 1.4.5.-; MetaCyc DALADEHYDROG-RXN
rxn36674 | D-alanine dehydrogenase | H2O + D-Alanine + Ubiquinone-9 => NH3 + Pyruvate + ubiquinol(9) | EC 1.4.5.-; MetaCyc DALADEHYDROG-RXN
rxn36675 | D-alanine dehydrogenase | H2O + D-Alanine + Ubidecarenone => NH3 + Pyruvate + ubiquinol(10) | EC 1.4.5.-; MetaCyc DALADEHYDROG-RXN
rxn36676 | D-alanine dehydrogenase | H2O + D-Alanine + Vitamin K1 <=> NH3 + Pyruvate + Phytonadiol | EC 1.4.5.-; MetaCyc DALADEHYDROG-RXN; obsolete duplicate of rxn36671
rxn36677 | D-alanine dehydrogenase | H2O + D-Alanine + 2-Demethylmenaquinone 8 <=> NH3 + Pyruvate + 2-Demethylmenaquinol 8 | EC 1.4.5.-; MetaCyc DALADEHYDROG-RXN; obsolete duplicate of rxn36672
rxn36678 | D-alanine dehydrogenase | H2O + D-Alanine + Ubiquinone-8 => NH3 + Pyruvate + Ubiquinol-8 | EC 1.4.5.-; MetaCyc DALADEHYDROG-RXN; obsolete duplicate of rxn36673
rxn36679 | D-alanine dehydrogenase | H2O + D-Alanine + Ubiquinone-9 => NH3 + Pyruvate + ubiquinol(9) | EC 1.4.5.-; MetaCyc DALADEHYDROG-RXN; obsolete duplicate of rxn36674
rxn36680 | D-alanine dehydrogenase | H2O + D-Alanine + Ubidecarenone => NH3 + Pyruvate + ubiquinol(10) | EC 1.4.5.-; MetaCyc DALADEHYDROG-RXN; obsolete duplicate of rxn36675
rxn37041 | RXN-11196.c.metaexp.CPD-9956_UBIQUINONE-8 | D-Proline + Ubiquinone-8 => H+ + 1-Pyrroline-2-carboxylate + Ubiquinol-8 | EC 1.4.5.-; MetaCyc RXN-11196
rxn37042 | RXN-11196.c.metaexp.CPD-9957_UBIQUINONE-9 | D-Proline + Ubiquinone-9 => H+ + 1-Pyrroline-2-carboxylate + ubiquinol(9) | EC 1.4.5.-; MetaCyc RXN-11196
rxn37043 | RXN-11196.c.metaexp.CPD-9958_UBIQUINONE-10 | D-Proline + Ubidecarenone => H+ + 1-Pyrroline-2-carboxylate + ubiquinol(10) | EC 1.4.5.-; MetaCyc RXN-11196
rxn16335 | D-amino acid:quinone oxidoreductase (deaminating) | H2O + D-Amino acid + C15602 <=> NH3 + 2-Oxo acid + p-Hydroquinone | EC 1.4.5.1; KEGG R09493; not balanced as written (CPDFORMERROR)
rxn21474 | D-amino acid dehydrogenase (quinone) | H2O + D-Amino-Acids + ETR-Quinones <=> NH3 + 2-Oxo-carboxylates + ETR-Quinols | EC 1.4.5.1; MetaCyc RXN-11193; also called D-amino acid:quinone oxidoreductase (deaminating); DadA
rxn21475 | D-amino acid dehydrogenase (quinone) | H2O + D-Amino-Acids + ETR-Quinones <=> NH3 + 2-Oxo-carboxylates + ETR-Quinols | EC 1.4.5.1; MetaCyc RXN-11193; also called D-amino acid:quinone oxidoreductase (deaminating); DadA; obsolete duplicate of rxn21474